STRIPAK complex, STRIP1-STRN3 variant
Organism: Homo sapiens
Complex Portal accession: CPX-2236
Also called: Striatin-interacting phosphatase and kinase complex
Assembly: Heterooctamer

Multisubunit protein phosphatase complex which acts as a signaling hub to recruit multiple catalytic and regulatory binding partners Key negative regulator of the Hippo pathway that controls tissue homeostasis and suppresses tumorigenesis. Recruited to auto-activated STK3/4 (Q13188/Q13043) via the adaptor protein SLMAP (Q14BN4) to reverse T-loop phosphorylation of these Hippo kinases, limiting their activation through feedback inhibition. Inositol hexakisphosphate acts to sense the cellular phosphate balance and may regulate phosphatase activity by stabilizing STRIP1, enabling STRIPAK assembly.

Properties: Four striatin molecules form two parallel dimers via their coiled-coil domains, which then interact in an anti-parallel fashion through their N-terminal end to further assemble into a rod-like homotetramer. Each protomer associates with the other three protomers through hydrophobic interactions. STRIP1 forms the central hub of the STRIPAK core complex and interacts with PP2CA, striatin and MOB4. Only one out of four WD40 domains of the STRN3 tetramer appears to be involved in complex formation, the remaining three may be tethered to the STRIPAK core through long, flexible linkers, binding potential regulators and substrates to the catalytic core..

Gene Ontology: FAR/SIN/STRIPAK complex (GO:0090443); phosphoprotein phosphatase activity (GO:0004721); regulation of hippo signaling (GO:0035330)

Components:
- myo-inositol hexakisphosphate (CHEBI:17401), 1 copy
- manganese(2+) (CHEBI:29035), 2 copies
- PPP2R1A (Serine/threonine-protein phosphatase 2A 65 kDa regulatory subunit A alpha isoform, UniProt P30153), 1 copy
- PPP2CA (Serine/threonine-protein phosphatase 2A catalytic subunit alpha isoform, UniProt P67775), 1 copy
- STRN3 (Striatin-3, UniProt Q13033), 4 copies
- STRIP1 (Striatin-interacting protein 1, UniProt Q5VSL9), 1 copy
- MOB4 (MOB-like protein phocein, UniProt Q9Y3A3), 1 copy

EC: 3.1.3.16
Rhea reactions: RHEA:20629
PDB structures: 7K36
EMDB maps: EMD-22650
Evidence: physical interaction evidence used in manual assertion (ECO:0000353); intact:EBI-27019145
References: PMID 33633399